Regulator: EBF3 (EBF transcription factor 3)
Species: Homo sapiens
Database: CollecTRI2
Regulator class: DNA-binding transcription factor
Content: signed links from curated resources and from text mining of abstracts (ExTRI2); counts in brackets are statements of an increase or a decrease

Activated targets (12):
- IL2 (interleukin 2): ExTRI2; PMID 1866892
- NEUROD1 (neuronal differentiation 1): ExTRI2 (2 up, 0 down); PMID 29113800
- DCTN6 (dynactin subunit 6): ExTRI2; PMID 17018599, 19996307
- SHOX2 (SHOX homeobox 2): ExTRI2; PMID 32398354
- TGFA (transforming growth factor alpha): ExTRI2; PMID 10810313
- PGR (progesterone receptor): ExTRI2; PMID 6792848
- ATP2A1 (ATPase sarcoplasmic/endoplasmic reticulum Ca2+ transporting 1): ExTRI2 (2 up, 0 down); PMID 24786561
- CDKN1A (cyclin dependent kinase inhibitor 1A): ExTRI2, TRRUST (5 up, 0 down); PMID 19934318, 17018599, 34367240, 28017373, 19996307
- ALOX15 (arachidonate 15-lipoxygenase): ExTRI2; PMID 37271497
- VIM (vimentin): ExTRI2 (2 up, 0 down); PMID 34906623
- EGFR (epidermal growth factor receptor): ExTRI2; PMID 10810313
- MTURN (maturin, neural progenitor differentiation regulator homolog): ExTRI2; PMID 24095902

Repressed targets (5):
- EREG (epiregulin): ExTRI2 (0 up, 3 down); PMID 7772236
- MCL1 (MCL1 apoptosis regulator, BCL2 family member): ExTRI2; PMID 19996307
- CCNL2 (cyclin L2): ExTRI2; PMID 19996307
- DAXX (death domain associated protein): ExTRI2; PMID 19996307
- MITF (melanocyte inducing transcription factor): ExTRI2; PMID 29522175

Targets with no sign in the literature, given a positive sign by the database's default rules (5):
- LINC01119 (long independently transcribed non-coding RNA 1119): ExTRI2; PMID 35093173
- DAPK1 (death associated protein kinase 1): ExTRI2; PMID 25609158
- AIFM2 (AIF family member 2, ferroptosis suppressor): ExTRI2; PMID 25609158
- DCC (DCC netrin 1 receptor): ExTRI2; PMID 25609158
- CDKN1B (cyclin dependent kinase inhibitor 1B): ExTRI2; PMID 17018599
